enabled by obscnb Drer
GO-CAM causal activity model. Organism: Danio rerio.

Activities:
1. activity of obscnb [mutant phenotype: PMID 22190853]
   part of: skeletal myofibril assembly [PMID 22190853]

Gene products: obscnb